Cysteine and methionine metabolism (KEGG pathway; reactions matched in BKMS-react) (part 2 of 2)

46. O-acetyl-L-homoserine + L-cysteine = L-cystathionine + acetate
   enzyme: cystathionine gamma-synthase (EC 2.5.1.48) [Saccharomyces cerevisiae S288C STR2, YML082W; Escherichia coli K-12 metB]
   note: natural substrates
   ids: KEGG R03217; BRENDA BS354336
47. O-succinyl-L-homoserine + H2O = succinate + 2-oxobutyrate + NH3
   enzyme: cystathionine gamma-synthase (EC 2.5.1.48) [Saccharomyces cerevisiae S288C STR2, YML082W; Escherichia coli K-12 metB];  (EC 4.3.1); cysteine-S-conjugate beta-lyase (EC 4.4.1.13) [Homo sapiens KYAT1, KYAT3; Mus musculus Kyat1, Kyat3; Saccharomyces cerevisiae S288C IRC7, STR3; Escherichia coli K-12 malY, metC; Arabidopsis thaliana At3g57050; Bacillus subtilis subsp. subtilis str. 168 patB, metC]
   note: natural substrates
   ids: KEGG R00999; MetaCyc METBALT-RXN; SABIO-RK 1292; BRENDA BS354327
48. L-methionine + H2O = methanethiol + NH3 + 2-oxobutanoate
   enzyme: methionine gamma-lyase (EC 4.4.1.11) [Arabidopsis thaliana MGL]
   note: multi-step reaction (see R08635+R08637); natural substrates, multi-step reaction
   ids: KEGG R00654; MetaCyc METHIONINE-GAMMA-LYASE-RXN; SABIO-RK 1038; BRENDA BR3437
49. ATP + L-methionine + H2O = phosphate + diphosphate + S-adenosyl-L-methionine
   enzyme: methionine adenosyltransferase (EC 2.5.1.6) [Homo sapiens MAT1A, MAT2A; Mus musculus Mat1a, Mat2a; Saccharomyces cerevisiae S288C SAM1, SAM2; Escherichia coli K-12 metK; Arabidopsis thaliana SAM1, SAM2, METK3, METK4; Bacillus subtilis subsp. subtilis str. 168 metK]
   note: possibly intermediate (triphosphate, see [CPD:C00536]); natural substrates
   ids: KEGG R00177; MetaCyc S-ADENMETSYN-RXN; SABIO-RK 96; BRENDA BR47590
50. L-methionine + thioredoxin disulfide + H2O = L-methionine S-oxide + thioredoxin
   enzyme: L-methionine (S)-S-oxide reductase (EC 1.8.4.13) [Escherichia coli K-12 bisC]; L-methionine (R)-S-oxide reductase (EC 1.8.4.14) [Homo sapiens MSRB1, MSRB2, MSRB3; Mus musculus Msrb1, Msrb2, Msrb3; Saccharomyces cerevisiae S288C YKL069W; Escherichia coli K-12 msrC]; methionine-S-oxide reductase (EC 1.8.4.5)
   note: two distinct enzymes   L-methionine (S)-S-oxide specific (ec 1.8.4.13, see R07606)   L-methionine (R)-S-oxide specific (ec 1.8.4.14, see R07608); natural substrates
   ids: KEGG R02025; BRENDA BR36934
51. L-methionine + H2O + O2 = 4-methylsulfanyl-2-oxobutanoate + NH3 + H2O2
   enzyme: L-amino-acid oxidase (EC 1.4.3.2) [Homo sapiens IL4I1; Mus musculus Il4i1; Bacillus subtilis subsp. subtilis str. 168 yobN]; phenylalanine 2-monooxygenase (EC 1.13.12.9)
   note: natural substrates
   ids: KEGG R00648; SABIO-RK 1033; BRENDA BS259010
52. L-cystathionine + H2O = L-cysteine + 2-oxobutanoate + NH3
   enzyme: cystathionine gamma-lyase (EC 4.4.1.1) [Homo sapiens CTH; Mus musculus Cth; Saccharomyces cerevisiae S288C CYS3; Arabidopsis thaliana DES1; Bacillus subtilis subsp. subtilis str. 168 mccB]; cystathionine gamma-synthase (EC 2.5.1.48) [Saccharomyces cerevisiae S288C STR2, YML082W; Escherichia coli K-12 metB]
   note: multi-step reaction (see R08632+R08637); natural substrates, multi-step reaction
   ids: KEGG R01001; MetaCyc RXN-15130; SABIO-RK 1294; BRENDA BR3435
53. L-cystathionine + H2O = L-homocysteine + pyruvate + NH3
   enzyme: cystathionine beta-synthase (EC 4.2.1.22) [Homo sapiens CBS; Mus musculus Cbs; Saccharomyces cerevisiae S288C CYS4]; cystathionine gamma-lyase (EC 4.4.1.1) [Homo sapiens CTH; Mus musculus Cth; Saccharomyces cerevisiae S288C CYS3; Arabidopsis thaliana DES1; Bacillus subtilis subsp. subtilis str. 168 mccB]; cysteine-S-conjugate beta-lyase (EC 4.4.1.13) [Homo sapiens KYAT1, KYAT3; Mus musculus Kyat1, Kyat3; Saccharomyces cerevisiae S288C IRC7, STR3; Escherichia coli K-12 malY, metC; Arabidopsis thaliana At3g57050; Bacillus subtilis subsp. subtilis str. 168 patB, metC]; L-cysteine desulfidase (EC 4.4.1.28) [Escherichia coli K-12 metC; Arabidopsis thaliana LCD]; dimethylpropiothetin dethiomethylase (EC 4.4.1.3); cystathionine gamma-synthase (EC 2.5.1.48) [Saccharomyces cerevisiae S288C STR2, YML082W; Escherichia coli K-12 metB]; mimosinase (EC 3.5.1.61)
   note: natural substrates
   ids: KEGG R01286; MetaCyc CYSTATHIONINE-BETA-LYASE-RXN; SABIO-RK 1500,1501; BRENDA BR3446
54. O-acetyl-L-serine + hydrogen sulfide = L-cysteine + acetate
   enzyme: S-sulfo-L-cysteine synthase (O-acetyl-L-serine-dependent) (EC 2.5.1.144) [Arabidopsis thaliana CS26]; cysteine synthase (EC 2.5.1.47) [Saccharomyces cerevisiae S288C MET17, MCY1, HSU1; Escherichia coli K-12 cysK, cysM; Arabidopsis thaliana DES1, CYSC1, CYSD1, CYSD2, OASA1, OASC, OASB; Bacillus subtilis subsp. subtilis str. 168 cysK, ytkP]; O-acetylhomoserine aminocarboxypropyltransferase (EC 2.5.1.49) [Saccharomyces cerevisiae S288C MET17, HSU1]; O-phosphoserine sulfhydrylase (EC 2.5.1.65); cystathionine beta-synthase (EC 4.2.1.22) [Homo sapiens CBS; Mus musculus Cbs; Saccharomyces cerevisiae S288C CYS4]; pyrazolylalanine synthase (EC 4.2.1.50); L-3-cyanoalanine synthase (EC 4.4.1.9) [Arabidopsis thaliana CYSC1, CYSD1, CYSD2]
   note: natural substrates
   ids: KEGG R00897; MetaCyc ACSERLY-RXN; SABIO-RK 1220,9651; BRENDA BR47463,BS370451
55. S-methyl-5'-thioadenosine + H2O = S-methyl-5-thio-D-ribose + adenine
   enzyme: methylthioadenosine nucleosidase (EC 3.2.2.16) [Arabidopsis thaliana MTN1]; adenosylhomocysteine nucleosidase (EC 3.2.2.9) [Escherichia coli K-12 mtnN; Arabidopsis thaliana MTN2; Bacillus subtilis subsp. subtilis str. 168 mtnN]
   note: natural substrates
   ids: KEGG R01401; MetaCyc METHYLTHIOADENOSINE-NUCLEOSIDASE-RXN; SABIO-RK 1593; BRENDA BR19228,BR53084
56. S-methyl-5'-thioadenosine + phosphate = adenine + S-methyl-5-thio-alpha-D-ribose 1-phosphate
   enzyme: adenosylhomocysteine nucleosidase (EC 3.2.2.9) [Escherichia coli K-12 mtnN; Arabidopsis thaliana MTN2; Bacillus subtilis subsp. subtilis str. 168 mtnN]; purine-nucleoside phosphorylase (EC 2.4.2.1) [Homo sapiens LACC1, PNP; Mus musculus Lacc1, Pnp; Saccharomyces cerevisiae S288C PNP1; Escherichia coli K-12 deoD, pgeF, ppnP, xapA; Bacillus subtilis subsp. subtilis str. 168 deoD, pgeF, punA]; S-methyl-5'-thioadenosine phosphorylase (EC 2.4.2.28) [Homo sapiens LACC1, MTAP; Mus musculus Lacc1, Mtap; Saccharomyces cerevisiae S288C MEU1; Escherichia coli K-12 pgeF]
   note: natural substrates
   ids: KEGG R01402; MetaCyc 5-METHYLTHIOADENOSINE-PHOSPHORYLASE-RXN; SABIO-RK 1594; BRENDA BR47472,BS354415
57. S-adenosyl 3-(methylsulfanyl)propylamine + spermidine = S-methyl-5'-thioadenosine + spermine
   enzyme: N1-aminopropylagmatine synthase (EC 2.5.1.104); spermidine synthase (EC 2.5.1.16) [Homo sapiens SRM; Mus musculus Srm; Saccharomyces cerevisiae S288C SPE3; Escherichia coli K-12 speE; Arabidopsis thaliana SPDSYN1, SPDSYN2; Bacillus subtilis subsp. subtilis str. 168 speE]; spermine synthase (EC 2.5.1.22) [Homo sapiens SMS; Mus musculus Sms; Saccharomyces cerevisiae S288C SPE4; Escherichia coli K-12 speE; Arabidopsis thaliana SPMS]; sym-norspermidine synthase (EC 2.5.1.23); thermospermine synthase (EC 2.5.1.79) [Escherichia coli K-12 speE; Arabidopsis thaliana ACL5]
   note: natural substrates
   ids: KEGG R02869; MetaCyc SPERMINE-SYNTHASE-RXN; SABIO-RK 2733; BRENDA BR44280
58. L-cysteine + sulfite = L-cysteate + hydrogen sulfide
   enzyme: cysteine lyase (EC 4.4.1.10)
   note: natural substrates
   ids: KEGG R00901; MetaCyc CYSTEINE-LYASE-RXN; BRENDA BR3436
59. L-cysteine + O2 = 3-sulfinoalanine
   enzyme: no enzyme assigned; cysteine dioxygenase (EC 1.13.11.20) [Homo sapiens CDO1; Mus musculus Cdo1; Arabidopsis thaliana PCO1, PCO2, PCO3, PCO4, PCO5; Bacillus subtilis subsp. subtilis str. 168 cdoA]; L-cysteinyl-L-histidinylsulfoxide synthase (EC 1.14.99.52)
   note: natural substrates
   ids: KEGG R00893; MetaCyc CYSTEINE-DIOXYGENASE-RXN; SABIO-RK 1216,14729; BRENDA BR40484
60. 2 L-cysteine + NAD+ = L-cystine + NADH + H+
   enzyme: cystine reductase (EC 1.8.1.6)
   note: natural substrates
   ids: KEGG R00892; MetaCyc CYSTINE-REDUCTASE-NADH-RXN; BRENDA BR40533
61. L-cysteine + H2O = sulfide + NH3 + pyruvate
   enzyme: cystathionine gamma-lyase (EC 4.4.1.1) [Homo sapiens CTH; Mus musculus Cth; Saccharomyces cerevisiae S288C CYS3; Arabidopsis thaliana DES1; Bacillus subtilis subsp. subtilis str. 168 mccB]; methionine gamma-lyase (EC 4.4.1.11) [Arabidopsis thaliana MGL]; cysteine-S-conjugate beta-lyase (EC 4.4.1.13) [Homo sapiens KYAT1, KYAT3; Mus musculus Kyat1, Kyat3; Saccharomyces cerevisiae S288C IRC7, STR3; Escherichia coli K-12 malY, metC; Arabidopsis thaliana At3g57050; Bacillus subtilis subsp. subtilis str. 168 patB, metC]; L-cysteine desulfidase (EC 4.4.1.28) [Escherichia coli K-12 metC; Arabidopsis thaliana LCD]; dimethylpropiothetin dethiomethylase (EC 4.4.1.3)
   note: natural substrates
   ids: KEGG R00782; MetaCyc LCYSDESULF-RXN; SABIO-RK 1131; BRENDA BR51143
62. L-Cysteine + Glutathione + NADP+ <=> S-Glutathionyl-L-cysteine + NADPH
   enzyme: CoA-glutathione reductase (EC 1.8.1.10); thioredoxin-disulfide reductase (EC 1.8.1.9) [Homo sapiens SELENOT, TXNRD1, TXNRD2, TXNRD3; Mus musculus Selenot, Txnrd1, Txnrd2, Txnrd3; Saccharomyces cerevisiae S288C TRR1, TRR2; Escherichia coli K-12 trxB; Arabidopsis thaliana NTR1, NTR2, NTRC; Bacillus subtilis subsp. subtilis str. 168 trxB]; protein-disulfide reductase (glutathione) (EC 1.8.4.2) [Homo sapiens DNAJC10, TXNDC12; Mus musculus Dnajc10, Txndc12]; no enzyme assigned
   note: natural substrates
   ids: KEGG R00900; MetaCyc GSCYSDEG-RXN; SABIO-RK 1222
63. L-Cysteine <=> D-Cysteine
   enzyme: amino-acid racemase (EC 5.1.1.10) [Escherichia coli K-12 ygeA; Bacillus subtilis subsp. subtilis str. 168 racX]
   note: natural substrates
   ids: KEGG R00903; MetaCyc RXN-23259
64. 5-(methylsulfanyl)-2,3-dioxopentyl phosphate + H2O = 1,2-dihydroxy-5-(methylsulfanyl)pent-1-en-3-one + phosphate
   enzyme: acireductone synthase (EC 3.1.3.77) [Homo sapiens ENOPH1; Mus musculus Enoph1; Saccharomyces cerevisiae S288C UTR4; Arabidopsis thaliana At5g53850]; 2-hydroxy-3-keto-5-methylthiopentenyl-1-phosphate phosphatase (EC 3.1.3.87) [Bacillus subtilis subsp. subtilis str. 168 mtnX]
   note: two-step reaction (see R07393+R07394); natural substrates
   ids: KEGG R07395; MetaCyc 3.1.3.77-RXN; BRENDA BR48753
65. 5-(methylsulfanyl)-2,3-dioxopentyl phosphate = 2-hydroxy-5-(methylsulfanyl)-3-oxopent-1-enyl phosphate
   enzyme: acireductone synthase (EC 3.1.3.77) [Homo sapiens ENOPH1; Mus musculus Enoph1; Saccharomyces cerevisiae S288C UTR4; Arabidopsis thaliana At5g53850]; ribulose-bisphosphate carboxylase (EC 4.1.1.39) [Arabidopsis thaliana rbcL]; phosphopyruvate hydratase (EC 4.2.1.11) [Homo sapiens ENO4, ENO1, ENO3, ENO2; Mus musculus Eno4, Eno1, Eno3, Eno2; Saccharomyces cerevisiae S288C ENO1, ENO2, ERR1, ERR2, ERR3; Escherichia coli K-12 eno; Arabidopsis thaliana ENO1, ENO2, ENO3; Bacillus subtilis subsp. subtilis str. 168 eno]; 2,3-diketo-5-methylthiopentyl-1-phosphate enolase (EC 5.3.2.5) [Bacillus subtilis subsp. subtilis str. 168 mtnW]
   note: the first step of two-step reaction (see R07395, R07393+R07394) in some species.; natural substrates
   ids: KEGG R07393; MetaCyc R82-RXN; BRENDA BR48754
66. S-adenosyl-L-methionine + L-homocysteine = methionine + S-adenosyl-L-homocysteine
   enzyme: homocysteine S-methyltransferase (EC 2.1.1.10) [Homo sapiens BHMT2; Mus musculus Bhmt2; Saccharomyces cerevisiae S288C MHT1, SAM4; Escherichia coli K-12 mmuM; Arabidopsis thaliana HMT-1, HMT-2, HMT3; Bacillus subtilis subsp. subtilis str. 168 ybgG, yitJ]; methionine synthase (EC 2.1.1.13) [Homo sapiens MTR; Mus musculus Mtr; Escherichia coli K-12 metH]; 5-methyltetrahydropteroyltriglutamate-homocysteine S-methyltransferase (EC 2.1.1.14) [Saccharomyces cerevisiae S288C MET6; Escherichia coli K-12 metE; Arabidopsis thaliana MS1, MS2, MS3; Bacillus subtilis subsp. subtilis str. 168 metE]; selenocysteine Se-methyltransferase (EC 2.1.1.280)
   note: natural substrates
   ids: KEGG R00650; MetaCyc HOMOCYSTEINE-S-METHYLTRANSFERASE-RXN; SABIO-RK 1035; BRENDA BS289526,BS419713
67. S-adenosyl-L-homocysteine + H2O = L-homocysteine + adenosine
   enzyme: adenosylhomocysteinase (EC 3.3.1.1); S-adenosylhomocysteine deaminase (EC 3.5.4.28); adenosylhomocysteinase (EC 3.13.2.1) [Homo sapiens AHCY; Mus musculus Ahcy; Saccharomyces cerevisiae S288C SAH1; Arabidopsis thaliana SAHH1, SAHH2]
   note: multi-step reaction; natural substrates, multi-step reaction
   ids: KEGG R00192; MetaCyc ADENOSYLHOMOCYSTEINASE-RXN; SABIO-RK 738,8119; BRENDA BR16046
68. S-adenosyl-L-homocysteine + H2O = S-(5-deoxy-D-ribos-5-yl)-L-homocysteine + adenine
   enzyme: methylthioadenosine nucleosidase (EC 3.2.2.16) [Arabidopsis thaliana MTN1]; aminodeoxyfutalosine nucleosidase (EC 3.2.2.30); adenosylhomocysteine nucleosidase (EC 3.2.2.9) [Escherichia coli K-12 mtnN; Arabidopsis thaliana MTN2; Bacillus subtilis subsp. subtilis str. 168 mtnN]
   note: natural substrates
   ids: KEGG R00194; MetaCyc ADENOSYLHOMOCYSTEINE-NUCLEOSIDASE-RXN; SABIO-RK 740; BRENDA BR19231
69. H2O + 3-sulfinylpyruvate = H+ + pyruvate + sulfite
   enzyme:  (EC SPONTANEOUS); spontaneous reaction (EC 0.0.0.0);  (EC 3.13.1)
   note: non-enzymatic; natural substrates
   ids: KEGG R04861; MetaCyc 3-SULFINYL-PYRUVATE-SPON-RXN; BRENDA BR52888
70. L-cysteate + H2O = hydrogensulfite + pyruvate + NH3
   enzyme: L-cysteate sulfo-lyase (EC 4.4.1.25)
   note: natural substrates
   ids: KEGG R07634; MetaCyc 4.4.1.25-RXN; BRENDA BR48705
71. S-adenosyl-L-methionine = S-adenosyl 3-(methylsulfanyl)propylamine + CO2
   enzyme: arginine decarboxylase (EC 4.1.1.19) [Escherichia coli K-12 adiA, speA; Arabidopsis thaliana ADC1, ADC2; Bacillus subtilis subsp. subtilis str. 168 speA]; adenosylmethionine decarboxylase (EC 4.1.1.50) [Homo sapiens AMD1; Mus musculus Amd1, Amd2; Saccharomyces cerevisiae S288C SPE2; Escherichia coli K-12 speD; Arabidopsis thaliana SAMDC1, SAMDC2, SAMDC3, SAMDC4; Bacillus subtilis subsp. subtilis str. 168 speH]
   note: natural substrates
   ids: KEGG R00178; MetaCyc SAMDECARB-RXN; SABIO-RK 731; BRENDA BR310
72. S-adenosyl-L-methionine = 1-aminocyclopropane-1-carboxylate + methylthioadenosine
   enzyme: 1-aminocyclopropane-1-carboxylate synthase (EC 4.4.1.14) [Arabidopsis thaliana ACS11, ACS2, ACS4, ACS5, ACS6, ACS7, ACS8, ACS9]
   note: natural substrates
   ids: KEGG R00179; MetaCyc 4.4.1.14-RXN; SABIO-RK 732; BRENDA BR3440,BS368525
73. 3 S-adenosyl-L-methionine = 3 S-methyl-5'-thioadenosine + nicotianamine
   enzyme: nicotianamine synthase (EC 2.5.1.43) [Arabidopsis thaliana NAS1, NAS2, NAS3, NAS4]
   note: multi-step reaction; natural substrates, multi-step reaction
   ids: KEGG R00075; MetaCyc 2.5.1.43-RXN; BRENDA BR47667
74. ATP + S-methyl-5-thio-D-ribose = ADP + S-methyl-5-thio-alpha-D-ribose 1-phosphate
   enzyme: S-methyl-5-thioribose kinase (EC 2.7.1.100) [Arabidopsis thaliana MTK; Bacillus subtilis subsp. subtilis str. 168 mtnK]
   note: natural substrates
   ids: KEGG R04143; MetaCyc 5-METHYLTHIORIBOSE-KINASE-RXN; SABIO-RK 3864; BRENDA BR47714,BS356940
75. S-methyl-5-thio-alpha-D-ribose 1-phosphate = S-methyl-5-thio-D-ribulose 1-phosphate
   enzyme: S-methyl-5-thioribose-1-phosphate isomerase (EC 5.3.1.23) [Homo sapiens MRI1; Mus musculus Mri1; Saccharomyces cerevisiae S288C MRI1; Arabidopsis thaliana At2g05830; Bacillus subtilis subsp. subtilis str. 168 mtnA]
   note: natural substrates
   ids: KEGG R04420; MetaCyc 5.3.1.23-RXN; BRENDA BR230,BS1040
76. L-cystine + H2O = L-thiocysteine + pyruvate + NH3
   enzyme: cystathionine gamma-lyase (EC 4.4.1.1) [Homo sapiens CTH; Mus musculus Cth; Saccharomyces cerevisiae S288C CYS3; Arabidopsis thaliana DES1; Bacillus subtilis subsp. subtilis str. 168 mccB]; cysteine-S-conjugate beta-lyase (EC 4.4.1.13) [Homo sapiens KYAT1, KYAT3; Mus musculus Kyat1, Kyat3; Saccharomyces cerevisiae S288C IRC7, STR3; Escherichia coli K-12 malY, metC; Arabidopsis thaliana At3g57050; Bacillus subtilis subsp. subtilis str. 168 patB, metC]; dimethylpropiothetin dethiomethylase (EC 4.4.1.3); L-cystine beta-lyase (EC 4.4.1.35) [Arabidopsis thaliana CORI3]
   note: natural substrates
   ids: KEGG R02408; MetaCyc CYSTHIOCYS-RXN; SABIO-RK 2346; BRENDA BR51996
77. D-cysteine + H2O = sulfide + NH3 + pyruvate
   enzyme: D-cysteine desulfhydrase (EC 4.4.1.15) [Escherichia coli K-12 dcyD; Arabidopsis thaliana DCD, At3g26115]
   note: natural substrates
   ids: KEGG R01874; MetaCyc DCYSDESULF-RXN; BRENDA BR48361
78. 1,2-dihydroxy-5-(methylsulfanyl)pent-1-en-3-one + O2 = 3-(methylsulfanyl)propanoate + formate + CO
   enzyme: acireductone dioxygenase (Ni2+-requiring) (EC 1.13.11.53) [Homo sapiens ADI1; Mus musculus Adi1; Saccharomyces cerevisiae S288C ADI1; Arabidopsis thaliana ARD1, ARD2, ARD3, ARD4; Bacillus subtilis subsp. subtilis str. 168 mtnD]; acireductone dioxygenase [iron(II)-requiring] (EC 1.13.11.54) [Homo sapiens ADI1; Mus musculus Adi1; Saccharomyces cerevisiae S288C ADI1; Arabidopsis thaliana ARD1, ARD2, ARD3, ARD4; Bacillus subtilis subsp. subtilis str. 168 mtnD]
   note: natural substrates
   ids: KEGG R07363; MetaCyc R146-RXN; BRENDA BR48659
79. 1,2-dihydroxy-5-(methylsulfanyl)pent-1-en-3-one + O2 = 4-(methylsulfanyl)-2-oxobutanoate + formate
   enzyme: acireductone dioxygenase (Ni2+-requiring) (EC 1.13.11.53) [Homo sapiens ADI1; Mus musculus Adi1; Saccharomyces cerevisiae S288C ADI1; Arabidopsis thaliana ARD1, ARD2, ARD3, ARD4; Bacillus subtilis subsp. subtilis str. 168 mtnD]; acireductone dioxygenase [iron(II)-requiring] (EC 1.13.11.54) [Homo sapiens ADI1; Mus musculus Adi1; Saccharomyces cerevisiae S288C ADI1; Arabidopsis thaliana ARD1, ARD2, ARD3, ARD4; Bacillus subtilis subsp. subtilis str. 168 mtnD]
   note: natural substrates
   ids: KEGG R07364; MetaCyc R147-RXN; BRENDA BR48660
80. 2-hydroxy-5-(methylsulfanyl)-3-oxopent-1-enyl phosphate + H2O = 1,2-dihydroxy-5-(methylsulfanyl)pent-1-en-3-one + phosphate
   enzyme: acireductone synthase (EC 3.1.3.77) [Homo sapiens ENOPH1; Mus musculus Enoph1; Saccharomyces cerevisiae S288C UTR4; Arabidopsis thaliana At5g53850]; 2-hydroxy-3-keto-5-methylthiopentenyl-1-phosphate phosphatase (EC 3.1.3.87) [Bacillus subtilis subsp. subtilis str. 168 mtnX]
   note: the second step of two-step reaction (see R07395, R07393+R07394); natural substrates
   ids: KEGG R07394; MetaCyc R83-RXN; BRENDA BR48755
81. S-(5-deoxy-D-ribos-5-yl)-L-homocysteine = L-homocysteine + (4S)-4,5-dihydroxypentan-2,3-dione
   enzyme: S-ribosylhomocysteine lyase (EC 4.4.1.21) [Escherichia coli K-12 luxS; Bacillus subtilis subsp. subtilis str. 168 luxS]
   note: natural substrates
   ids: KEGG R01291; MetaCyc RIBOSYLHOMOCYSTEINASE-RXN; SABIO-RK 6873; BRENDA BR48539,BS371157
82. 1-aminocyclopropane-1-carboxylate + H2O = 2-oxobutanoate + NH3
   enzyme: 1-aminocyclopropane-1-carboxylate deaminase (EC 3.5.99.7) [Arabidopsis thaliana DCD]
   note: multi-step reaction; natural substrates, multi-step reaction
   ids: KEGG R00997; MetaCyc 4.1.99.4-RXN; SABIO-RK 1291; BRENDA BR48306
Gene names in square brackets are Swiss-Prot proteins with that EC number.